Reaction: omega-Hydroxy fatty acid + 2 Oxidized rubredoxin + H2O = O2 + 2 Reduced rubredoxin + Fatty acid
Not balanced or not checked.

The same reaction in each source database:
- KEGG: Fatty acid + Oxygen + 2 Reduced rubredoxin + 2 H+ <=> omega-Hydroxy fatty acid + 2 Oxidized rubredoxin + H2O

Names: fatty acid,reduced rubredoxin:oxygen oxidoreductase (omega-hydroxylating); alkane 1-monooxygenase
EC numbers: 1.14.15.3 (alkane 1-monooxygenase)
Source identifiers: KEGG R01347
MetaNetX MNXR106940
